An enzyme

[Reaction]
  acetone + NADPH + H+ + O2 = methyl acetate + NADP+ + H2O

[Reactions in KEGG]
  Acetone + NADPH + H+ + Oxygen <=> Methyl acetate + NADP+ + H2O (R10704)

[Substrates]
  acetone; NADPH; H+; O2

[Products]
  methyl acetate; NADP+; H2O

[Pathways]
  Butanoate metabolism (map00650)
  Metabolic pathways (map01100)

The enzyme described above: acetone monooxygenase (methyl acetate-forming)
EC 1.14.13.226
Class: Oxidoreductases > Acting on paired donors, with incorporation or reduction of molecular oxygen > With NADH or NADPH as one donor, and incorporation of one atom of oxygen into the other donor
Systematic name: acetone,NADPH:oxygen oxidoreductase (methyl acetate-forming)
Also called: acmA (gene name)

[Comment]
  Contains FAD. The enzyme, characterized from the bacterium Gordonia sp. TY-5, is a Baeyer-Villiger type monooxygenase and participates in a propane utilization pathway.

[Orthologs]
  acetone monooxygenase (methyl acetate-forming) (acmA, K18371)

[History]
  EC 1.14.13.226 created 2016

[References]
  Kotani T et al. Novel acetone metabolism in a propane-utilizing bacterium, Gordonia sp. strain TY-5. J Bacteriol 189:886-93 (2007) PMID:17071761
